Reaction: H(+) (MNXM1) [side 1] + ADP (MNXM40333) [side 1] + Pravastatin glucuronide (MNXM744871) [side 2] + phosphate (MNXM9) [side 1] = ATP (MNXM3) [side 1] + Pravastatin glucuronide (MNXM744871) [side 1] + H2O (WATER) [side 1]
Mass and charge balanced. Transport between compartments.

The same reaction in each source database:
- BiGG: ADP C10H12N5O10P2 [cytosol] + H+ [cytosol] + Phosphate [cytosol] + Pravastatin glucuronide [extracellular] = ATP C10H12N5O13P3 [cytosol] + H2O H2O [cytosol] + Pravastatin glucuronide [cytosol]

Names: Efflux of pravastatin glucuronide into bile

Source identifiers: BiGG PVSGLUCteb
MetaNetX MNXR162421
